A KEGG ortholog group

## Reactions catalysed
S-Adenosyl-L-methionine + trans-Aconitate <=> S-Adenosyl-L-homocysteine + (E)-2-(Methoxycarbonylmethyl)butenedioate (R05764)

## Functional classification
KEGG Orthology (KO) > Not Included in Pathway or Brite > Unclassified: metabolism > Enzymes with EC numbers
Enzymes > 2. Transferases > 2.1  Transferring one-carbon groups > 2.1.1  Methyltransferases > 2.1.1.145  this ortholog

The ortholog described above: trans-aconitate 3-methyltransferase
KEGG ortholog K22438
Symbol: TMT1
EC: 2.1.1.145

## Genes in model organisms
Saccharomyces cerevisiae (budding yeast): TMT1

## Cross-references
COG: COG0500
GO: 0046547

## References
Cai H et al. Distinct reactions catalyzed by bacterial and yeast trans-aconitate methyltransferases. Biochemistry 40:2210-9 (2001) doi:10.1021/bi0022902
Cai H et al. Identification of the gene and characterization of the activity of the trans-aconitate methyltransferase from Saccharomyces cerevisiae. Biochemistry 40:13699-709 (2001) doi:10.1021/bi011380j
